MNXR166941: reaction in the MetaNetX namespace

Reaction: S-adenosyl-L-homocysteine + 5-dehydroepisterol + H(+) = S-adenosyl-L-methionine + 7-dehydrodesmosterol
Mass and charge balanced.

The same reaction in each source database:
- Rhea 34007: 7-dehydrodesmosterol + S-adenosyl-L-methionine = 5-dehydroepisterol + S-adenosyl-L-homocysteine + H(+)
